dehydropreakuammicine (cpd48258) in ModelSEED biochemistry

formula C21H23N2O3, charge 1, mass 351.424; SMILES C/C=C1/C[NH+]2CC[C@@]34C(=Nc5ccccc53)C(C=O)(C(=O)OC)[C@H]1C[C@H]24; InChIKey OBUYIUIFFBCOOV-AMDCCRFKSA-O

MetaCyc CPD-24089

Formed in:
- 15alpha-stemmadenine intermediate I <=> dehydropreakuammicine (rxn58452)
Consumed in:
- H2O + dehydropreakuammicine <=> CO2 + Methanol + norfluorocurarine (rxn59426)